1-(5-Isoquinolinesulfonyl)-2-Methylpiperazine
Oryctolagus cuniculus, Comparative Toxicogenomics Database, MeSH D019307

Interactions in context:
- 1-(5-Isoquinolinesulfonyl)-2-Methylpiperazine affects the reaction [PRL protein results in increased secretion of CSN1S1 protein] (PMID 8472863)
- 1-(5-Isoquinolinesulfonyl)-2-Methylpiperazine promotes the reaction [PRL protein results in increased expression of CSN1S1 mRNA] (PMID 7648427)
